Organism: Homo sapiens
Source: CellChatDB complex, category

Members (369):
ABCA1, ADGRA2, ADGRB1, ADGRB2, ADGRB3, ADGRE2, ADGRE5, ADGRG1, ADGRG6, ADGRL1, ADGRL2, ADGRL3, ADORA1, ADORA2A, ADORA2B, ADORA3, ALCAM, APOA1, APOA2, APOB, APOBR, APOE, APP, C1QL1, C1QL2, C1QL3, C1QL4, CADM1, CADM3, CADM4, CD160, CD177, CD1D, CD200, CD200R1, CD209, CD22, CD226, CD244, CD274, CD276, CD28, CD34, CD38, CD4, CD40, CD40LG, CD44, CD46, CD47
CD48, CD55, CD6, CD69, CD72, CD74, CD80, CD86, CD8A, CD8B, CD8B2, CD96, CD99, CD99L2, CDH1, CDH15, CDH2, CDH3, CDH4, CDH5, CEACAM1, CEACAM5, CEACAM6, CEACAM8, CLDN1, CLDN11, CLDN2, CLDN3, CLEC1B, CLEC2A, CLEC2B, CLEC2D, CLEC2L, CLSTN1, CLSTN2, CLSTN3, CNTN1, CNTN2, COL3A1, COL4A1, COL4A2, COL4A3, COL4A4, COL4A5, COL4A6, CR2, CRTAM, CSPG4, CTLA4, DAG1
DCC, DLK1, DLL1, DLL3, DLL4, DSC1, DSC2, DSC3, DSCAM, DSG1, DSG2, DSG3, DSG4, EFNA1, EFNA2, EFNA3, EFNA4, EFNA5, EFNB1, EFNB2, EFNB3, EGFR, ENTPD1, EPB41L1, EPGN, EPHA1, EPHA2, EPHA3, EPHA4, EPHA5, EPHA7, EPHA8, EPHB1, EPHB2, EPHB3, EPHB4, EPHB6, ESAM, F11R, FCER2, FGFR1, FLRT1, FLRT2, FLRT3, GAST, GJA1, GJA3, GJA5, GJC1, GLG1
GLYCAM1, GP1BA, HLA-A, HLA-B, HLA-C, HLA-DMA, HLA-DMB, HLA-DOA, HLA-DOB, HLA-DPA1, HLA-DPB1, HLA-DQA1, HLA-DQA2, HLA-DQB1, HLA-DRA, HLA-DRB1, HLA-DRB3, HLA-DRB4, HLA-DRB5, HLA-E, HLA-F, HLA-G, ICAM1, ICAM2, ICAM5, ICOS, ICOSLG, IGSF11, ITGAL, JAG1, JAG2, JAM2, JAM3, KIR2DL1, KIR2DL2, KIR2DL3, KIR2DS1, KIR2DS4, KIR3DL1, KIR3DL2, KIR3DL3, KIR3DS1, KLRB1, KLRC1, KLRC2, KLRG1, KLRK1, L1CAM, LAIR1, LAMA2
LCK, LILRB1, LILRB2, LILRB4, LPAR1, LPAR2, LPAR3, LRFN4, LRFN5, LRRC4, LRRC4B, LRRC4C, LRRTM1, LRRTM2, LRRTM3, LRRTM4, MADCAM1, MAG, MICA, MICB, MMP2, MPZ, MPZL1, MRC1, NCAM1, NCAM2, NECTIN1, NECTIN2, NECTIN3, NECTIN4, NEGR1, NFASC, NLGN1, NLGN2, NLGN3, NOTCH1, NOTCH2, NOTCH3, NOTCH4, NRCAM, NRXN1, NRXN2, NRXN3, NTN1, NTN4, NTNG1, NTNG2, NTRK2, OCLN, PCDHA1
PCDHA10, PCDHA11, PCDHA12, PCDHA13, PCDHA2, PCDHA3, PCDHA4, PCDHA5, PCDHA6, PCDHA7, PCDHA8, PCDHA9, PCDHAC1, PCDHAC2, PCDHB1, PCDHB10, PCDHB11, PCDHB12, PCDHB13, PCDHB14, PCDHB15, PCDHB16, PCDHB2, PCDHB3, PCDHB4, PCDHB5, PCDHB6, PCDHB7, PCDHB8, PCDHB9, PCDHGA1, PCDHGA10, PCDHGA11, PCDHGA12, PCDHGA2, PCDHGA3, PCDHGA4, PCDHGA5, PCDHGA6, PCDHGA7, PCDHGA8, PCDHGA9, PCDHGB1, PCDHGB2, PCDHGB3, PCDHGB4, PCDHGB5, PCDHGB6, PCDHGB7, PCDHGC3
PCDHGC4, PCDHGC5, PDCD1, PDCD1LG2, PECAM1, PILRA, PILRB, PLXNA1, PLXNA2, PLXNA3, PLXNA4, PLXNB1, PLXNB2, PLXNB3, PLXNC1, PODXL, PRNP, PTPRC, PTPRD, PTPRF, PTPRM, PTPRS, PVR, RAET1E, RAET1G, RAET1L, RTN4R, SDC1, SDC2, SELE, SELL, SELP, SELPLG, SEMA4A, SEMA4C, SEMA4D, SEMA4G, SEMA5A, SEMA5B, SEMA6A, SEMA6B, SEMA6D, SEMA7A, SFTPD, SIGLEC1, SIRPG, SORL1, SPN, TAX1BP3, TENM1
TENM2, TENM3, TENM4, TGM2, THY1, TIGIT, TMIGD3, TNFRSF14, TNFRSF21, TREML2, ULBP1, ULBP2, ULBP3, UNC5A, UNC5B, UNC5C, UNC5D, VCAM1, VSIR

Category: Cell-Cell Contact